Organism: Pseudomonas aeruginosa PAO1
Location: Cytoplasmic
General function: oxidation-reduction process
Specific function: FMN binding, oxidoreductase activity, catalytic activity

Gene Ontology:
Function: FMN binding; oxidoreductase activity; catalytic activity
Process: oxidation-reduction process

Protein: probable oxidoreductase (PA4986)